iECNA114_1301: type IV lipoteichoic acid biosynthesis (S. pneumoniae)
Organism: Escherichia coli NA114
1 reaction.
The model file names no subsystems; reactions are grouped by the subsystem or pathway that their identifiers have in BiGG, VMH, KEGG or MetaCyc, so a group may be only a fragment of its pathway.

Boundary reactions, extracellular space, leaves the system: Choline.